MetaCyc pathway: cocaine biosynthesis

9 reactions in ModelSEED biochemistry, ordered through shared intermediates.

1. rxn15736 | R08430 | Benzoyl-CoA + Methyl ecgonine <=> CoA + Cocaine | EC 2.3.1.-; dG'0 0.2 +/- 0.6 kcal/mol (eQuilibrator)
2. rxn25435 | RXN-9195.c | Acetyl-CoA + 1-Methylpyrrolinium => 1-methylpyrrolidine-2-acetyl-CoA
3. rxn25436 | RXN-9196.c | Acetyl-CoA + 1-methylpyrrolidine-2-acetyl-CoA <=> CoA + 4-(1-methyl-2-pyrrolidinyl)-3-oxobutanoyl-CoA | dG'0 7.2 +/- 0.4 kcal/mol (eQuilibrator)
4. rxn25437 | RXN-9197.c | 4-(1-methyl-2-pyrrolidinyl)-3-oxobutanoyl-CoA => CoA + 4-(1-methyl-2-pyrrolidinyl)-3-oxobutanoate methyl ester
5. rxn25438 | RXN-9198.c | 4-(1-methyl-2-pyrrolidinyl)-3-oxobutanoate methyl ester => 4-(1-methyl-5-hydroxy-2-pyrrolidinyl)-3-oxobutanoate methyl ester
6. rxn25439 | RXN-9199.c | 4-(1-methyl-5-hydroxy-2-pyrrolidinyl)-3-oxobutanoate methyl ester <=> H2O + 2-carbomethoxy-3-tropinone
7. rxn45847 | unnamed reaction | NADP + Methyl ecgonine <=> NADPH + H+ + 2-carbomethoxy-3-tropinone | EC 1.1.1.334; dG'0 1.9 +/- 0.4 kcal/mol (eQuilibrator)
8. rxn25443 | RXN-9202.c | H+ + 1-Methylpyrrolinium + acetonedicarboxylate => CO2 + 4-(1-methyl-2-pyrrolidinyl)-3-oxobutanoate
9. rxn25444 | RXN-9203.c | 4-(1-methyl-2-pyrrolidinyl)-3-oxobutanoate + Methylated-methyl-acceptors <=> 4-(1-methyl-2-pyrrolidinyl)-3-oxobutanoate methyl ester + Demethylated-methyl-acceptors

Classes: Tropane Alkaloid Biosynthesis; Alkaloid Biosynthesis; Nitrogen-Containing Secondary Compound Biosynthesis; Secondary Metabolite Biosynthesis